Lysosomal transport enabled by fig4a and pikfyve Drer
GO-CAM causal activity model. Organism: Danio rerio.
Gene products: fig4a, pikfyve

Activities:
1. activity of fig4a [mutant phenotype: PMID 33909505]
   is causally upstream of or within lysosomal transport [mutant phenotype: PMID 33909505]

2. activity of pikfyve [mutant phenotype: PMID 33909505]
   is causally upstream of or within lysosomal transport [mutant phenotype: PMID 33909505]
Other statements:
- fig4a
- lysosomal transport
- molecular_function